E-cadherin in Contact Inhibition and Cancer
E-cadherin in Contact Inhibition and Cancer. Alisha Mendonsa, et al. Oncogene. 2018 Aug;37(35):4769-4780. PMC6119098, F4

In the absence of Wnt, β-catenin is regulated by the combination of binding to the cytoplasmic domain of E-cadherin at the adherens junctions or degraded in the cytoplasm by the destruction complex (adenomatosis polyposis coli (APC), Axin, GSK3β). When Wnt signaling is activated, the destruction complex is inhibited, β-catenin is stabilized in the cytoplasm and translocates to the nucleus for activation of target gene expression. Loss of E-cadherin expression can thus free up β-catenin bound at the cell junctions which in the absence of Wnt signaling would likely be degraded by the destruction complex, or in the presence of Wnt enhance nuclear accumulation and target gene expression.

Possible Homo sapiens genes, matched automatically to the figure's text: CDH1, CTNNB1, GSK3B, APC
